Organisms with evidence: Hordeum vulgare, Solanum tuberosum
Source: PlantCyc 17.0

Steps:
1. linoleate + dioxygen => (9S)-HPODE (EC 1.13.11.58)
   enzyme: 9-lipoxygenase [Oryza sativa], encoded by r9-LOX1; evidence: PMID 12452441, 14634153. Note: General Background Lipoxygenases (LOX) are nonheme iron-containing enzymes that catalyze the dioxygenation of fatty acids with a 1,4-pentadiene structure and are ubiquitous among eukaryotes. In plants, LOX enzymes are known to insert oxygen at position C-9 (9-LOX) or position C-13 (13-LOX) (counting from the carboxylate group) of linoleate and α-linolenate, the most abundant fatty acids in plant membrane lipids. In most, if not all, of the plant species studied so far lipoxygenases are encoded by gene families. In several plants, suh as soybeans, there are three major lipoxygenase isoforms, which were named LOX1, LOX2 and LOX3. The oxygen is inserted into one of the carbons that participate in the cis double bonds of the substrate. During the process that bond is moved to a neighboring carbon and changes to a trans configuration. So, for example, linoleate ((9Z,12Z)-octadeca-9,12-dienoate) becomes 9(S)-hydroperoxy-10(E),12(Z)-octadecadienoate via 9-LOX activity, and (9Z,11E)-(13S)-13-hydroperoxyoctadeca-9,11-dienoate via 13-LOX activity. About This Enzyme A cDNA was isolated from rice seeds, which encodes a 9-lipoxygenase (9-LOX). The recombinant protein has equal activity towards linoleic acid and linolenic acid, and the activity is specifically a 9-LOX. Its 13-LOX activity is only 4% of the total LOX activity.
   enzyme: linoleat 9S-lipoxygenase [Solanum tuberosum], encoded by lox1:St:2. Note: A novel potato tuber lipoxygenase (LOX) has been recently characterized. Unlike any other potato LOX, it has dual positional specificity and produces equal molar amounts of 9- and 13-hydroperoxides with linoleate. The 13/9-LOX has a dramatic preference for substrate linoleate over linolenate. Its activity towards linolenate is only 15% of that to linoleate. This 13/9-lipoxygenase represents only a minor isoform in tubers.
   enzyme: linoleate 9S-lipoxygenase [Arabidopsis thaliana], encoded by LOX1 (AT1G55020); evidence: PMID 18949503, 17369372, 7567995. Note: The Arabidopsis genome has six predicted lipoxygenases. In vitro enzyme assay indicated that AtLOX-1 and AtLOX-5 are 9S-lipoxygenases which oxygenated both linoleate and linolenate with similar activities, whereas AtLOX-2, AtLOX-3, AtLOX-4 and AtLOX-6 are 13S-lipoxygenases with preferred activities towards linolenate. Gene expression analysis suggested a role in lateral root development for AtLOX-1 and ATLOX-5. The absence of wound-induced jasmonic acid accumulation in LOX2 antisense plants indicated LOX2 is required for jasmonic acid synthesis.
   enzyme: 9-lipoxygenase [Solanum tuberosum], encoded by LOX1; evidence: PMID 8702864. Note: The potato genome, like many other plant genomes, contains a large gene family of lipoxygenase. They further fall into three distinct classes, each includes a number of genes in the genome. LOX1 is mainly expressed in roots and tuber, preferentially uses linoleic acid as substrate, and has a 9-LOX specific activity. LOX2 and LOX3, are mainly expressed in leaves, preferentially use linolenic acid as substrate, and have 13-LOX specific activities.
   enzyme: 9S-lipoxygenase [Avena sativa], encoded by LOX2, LOX1. Note: A cDNA was cloned from developing seeds of Avena sativa. The cDNA has an ORF of 2586 basepairs, which encodes a protein with 862 amino acids. This shares more tham 70% identity with rice lipoxygenases and belongs to type I lipoxygenase, as it does not contain chloroplast transit peptide. Type I lipoxygenases introduce a peroxide group at C9 position of linolenic and linoleic acid [PMID 21784965].
   enzyme: linoleate 9S-lipoxygenase [Arabidopsis thaliana], encoded by LOX5 (AT3G22400); located in chloroplast; evidence: PMID 18949503, 17369372, 7567995. Note: The Arabidopsis genome has six predicted lipoxygenases. In vitro enzyme assay indicated that AtLOX-1 and AtLOX-5 are 9S-lipoxygenases which oxygenated both linoleate and linolenate with similar activities, whereas AtLOX-2, AtLOX-3, AtLOX-4 and AtLOX-6 are 13S-lipoxygenases with preferred activities towards linolenate. Gene expression analysis suggested a role in lateral root development for AtLOX-1 and ATLOX-5. The absence of wound-induced jasmonic acid accumulation in LOX2 antisense plants indicated LOX2 is required for jasmonic acid synthesis.
2. (9S)-HPODE => 9,10-epoxy-10,12Z-octadecadienoate + H2O (EC 4.2.1.92)
   enzyme: 9-allene oxide synthase [Solanum tuberosum], encoded by AOS
3. 9,10-epoxy-10,12Z-octadecadienoate + H2O => (12Z)-9-hydroxy-10-oxo-octadec-12-enoate (EC 3.3.2; spontaneous)
4. α-linolenate + dioxygen => 9(S)-HpOTre (EC 1.13.11.58)
   enzyme: 9-lipoxygenase [Oryza sativa], encoded by r9-LOX1; evidence: PMID 12452441, 14634153. Note: General Background Lipoxygenases (LOX) are nonheme iron-containing enzymes that catalyze the dioxygenation of fatty acids with a 1,4-pentadiene structure and are ubiquitous among eukaryotes. In plants, LOX enzymes are known to insert oxygen at position C-9 (9-LOX) or position C-13 (13-LOX) (counting from the carboxylate group) of linoleate and α-linolenate, the most abundant fatty acids in plant membrane lipids. In most, if not all, of the plant species studied so far lipoxygenases are encoded by gene families. In several plants, suh as soybeans, there are three major lipoxygenase isoforms, which were named LOX1, LOX2 and LOX3. The oxygen is inserted into one of the carbons that participate in the cis double bonds of the substrate. During the process that bond is moved to a neighboring carbon and changes to a trans configuration. So, for example, linoleate ((9Z,12Z)-octadeca-9,12-dienoate) becomes 9(S)-hydroperoxy-10(E),12(Z)-octadecadienoate via 9-LOX activity, and (9Z,11E)-(13S)-13-hydroperoxyoctadeca-9,11-dienoate via 13-LOX activity. About This Enzyme A cDNA was isolated from rice seeds, which encodes a 9-lipoxygenase (9-LOX). The recombinant protein has equal activity towards linoleic acid and linolenic acid, and the activity is specifically a 9-LOX. Its 13-LOX activity is only 4% of the total LOX activity.
   enzyme: linolenate 9S-lipoxygenase [Solanum tuberosum], encoded by lox1:St:2. Note: A novel potato tuber lipoxygenase (LOX) has been recently characterized. Unlike any other potato LOX, it has dual positional specificity and produces equal molar amounts of 9- and 13-hydroperoxides with linoleate. The 13/9-LOX has a dramatic preference for substrate linoleate over linolenate. Its activity towards linolenate is only 15% of that to linoleate. This 13/9-lipoxygenase represents only a minor isoform in tubers.
   enzyme: linolenate 9S-lipoxygenase [Arabidopsis thaliana], encoded by LOX1 (AT1G55020); evidence: PMID 18949503, 17369372, 7567995. Note: The Arabidopsis genome has six predicted lipoxygenases. In vitro enzyme assay indicated that AtLOX-1 and AtLOX-5 are 9S-lipoxygenases which oxygenated both linoleate and linolenate with similar activities, whereas AtLOX-2, AtLOX-3, AtLOX-4 and AtLOX-6 are 13S-lipoxygenases with preferred activities towards linolenate. Gene expression analysis suggested a role in lateral root development for AtLOX-1 and ATLOX-5. The absence of wound-induced jasmonic acid accumulation in LOX2 antisense plants indicated LOX2 is required for jasmonic acid synthesis.
   enzyme: 9-lipoxygenase [Solanum tuberosum], encoded by LOX1; evidence: PMID 8702864. Note: The potato genome, like many other plant genomes, contains a large gene family of lipoxygenase. They further fall into three distinct classes, each includes a number of genes in the genome. LOX1 is mainly expressed in roots and tuber, preferentially uses linoleic acid as substrate, and has a 9-LOX specific activity. LOX2 and LOX3, are mainly expressed in leaves, preferentially use linolenic acid as substrate, and have 13-LOX specific activities.
   enzyme: linolenate 9S-lipoxygenase [Arabidopsis thaliana], encoded by LOX5 (AT3G22400); located in chloroplast; evidence: PMID 18949503, 17369372, 7567995. Note: The Arabidopsis genome has six predicted lipoxygenases. In vitro enzyme assay indicated that AtLOX-1 and AtLOX-5 are 9S-lipoxygenases which oxygenated both linoleate and linolenate with similar activities, whereas AtLOX-2, AtLOX-3, AtLOX-4 and AtLOX-6 are 13S-lipoxygenases with preferred activities towards linolenate. Gene expression analysis suggested a role in lateral root development for AtLOX-1 and ATLOX-5. The absence of wound-induced jasmonic acid accumulation in LOX2 antisense plants indicated LOX2 is required for jasmonic acid synthesis.
5. 9(S)-HpOTre => 9,10-epoxy-10,12Z,15Z-octadecatrienoate + H2O (EC 4.2.1.92)
   enzyme: 9-allene oxide synthase [Solanum tuberosum], encoded by AOS

Genes (6): r9-LOX1, lox1:St:2, LOX1, LOX2, LOX5, AOS

The pathway described above is: 9-lipoxygenase and 9-allene oxide synthase pathway

Identifier: PWY-5407
Pathway class: Fatty Acid Derivative Biosynthesis
Part of: superpathway of lipoxygenase
Expected taxonomic range: Viridiplantae
References: PMID 12221977, 11696374, 11085991, 16960383

Summary:
Lipoxygenases (LOX) are ubiquitous enzymes in eukaryotes. Depending on the positional specificities, they are further classified as 9-LOX and 13-LOX, converting poly unsaturated fatty acids to 9-hydroperoxides and 13-hydroperoxides, respectively. In plants, most reported LOXs are 13-LOXs, which is important in the biosynthesis of plant hormone jasmonic acid. Interestingly, potato has strong 9-lipoxygenase (9-LOX) activity. The major metabolism products from the 9-LOX derived hydroperoxides 9-HPOD and 9-HPOT are divinyl ethers and epoxy alcohols via the activities of divinyl ether synthase (DES) and epoxy alcohol synthase (EAS), respectively. Divinyl ethers and epoxy alcohols are potato defense compounds. In addition to DES and EAS, a 9-allene oxide synthase (9-AOS) activity has been reported. To date, 9-AOS has only been detected in a few plants including tomato, barley and potato. The limited tissue distribution of 9-AOS suggested their specialized function in plant development control, rather than ubiquitous defensive roles as DES and EAS. It was shown that the alpha-ketol produced from 9-HPOT in Lemna paucicostata and Pharbitis nil functions as a component of a flower-inducing factor.
